Organism: Homo sapiens
Source: PhosphoSitePlus regulatory sites

Modified sites with a known effect (3):
- S7 phosphorylation: _MSRQTTsVGSSCLD | function: molecular association, regulation | protein binding: FANCD2 (induced); XRCC3 (induced); BRCA2 (induced) | note: and direct interaction of BRCA2?FANCD2 | PMID 18212739
- S383 phosphorylation: DSSEPRFsPPPSPPG | function: activity, induced | PMID 15367677
- S387 phosphorylation: PRFSPPPsPPGPCMP | function: activity, induced | PMID 15367677

Protein: FANCG (FA complementation group G)
Protein type: DNA repair, damage
UniProt: O15287
